Pathway figure: GPCR signaling overview
Paper: Systems Pharmacology Links GPCRs with Retinal Degenerative Disorders. Yu Chen, et al. Annu Rev Pharmacol Toxicol. ;56:273-298. PMC4580525, F2
Text mining of the figure suggests these Homo sapiens genes: ADCY7, ADCY4, ADCY8, ADCY1, PRKCI, FGFR3, ADCY9, PLCD1, ADCY10, PLCB3, PLCB4, PRKCE, PLCG1, PLCZ1, RHOA, PRKAR1B, NMUR1, PRKAR2B, ADCY5, ADCY6, PRKD3, PRKCA, PRKCB, PRKCD, PLCD4, PRKCG, PRKACA, PRKACB, PRKACG, PRKAR2A, ADCY3, PLCB1, PLCG2, PRKCQ, PRKAR1A, PLCD3, PRKCH, PLCB2, PLCE1, PRKCZ, ADCY2

Caption: GPCR signaling overview. GPCRs constitute a large family of transmembrane proteins that transduce extracellular stimuli to initiate intracellular signaling responses through an interaction of their intracellular domains with heterotrimeric G proteins. In GPCR signal transduction, binding of an agonist to the receptor induces a conformational change and activation of the GPCR. Exchange of GTP with GDP on the Gα subunit of the G protein then occurs, triggering dissociation of the Gα subunit from the Gβγ dimer and receptor. Free Gα and Gβγ then activate different signaling cascades and effector proteins. Gαs activates the cAMP-dependent pathway by stimulating the production of cAMP from ATP through direct activation of AC; cAMP then acts as a second messenger that activates PKA and other effectors, such as Epac and cyclic nucleotide-gated channels. Gαi inhibits the activity of AC and the production of cAMP. Gα12/13 is involved in RhoA activation through RhoGEF. Gαq stimulates its effector enzyme PLC, which then cleaves PIP2 into two second messengers, IP3 and DAG. IP3 mobilizes the release of ER-stored Ca2+ into the cytosol, whereas DAG activates PKC. Gβγ can act independently on effectors as well, including ion channels in the plasma membrane and PLC. Figure modified from with permission from Nature Publishing Group. Abbreviations: AC, adenylyl cyclase; ATP, adenosine triphosphate; cAMP, cyclic adenosine monophosphate; DAG, diacylglycerol; ER, endoplasmic reticulum; GPCR, G protein–coupled receptor; GTP, guanosine triphosphate; IP3, inositol 1,4,5-trisphosphate; PIP2, phosphatidylinositol 4,5-bisphosphate; PLC, phospholipase C; PKA, protein kinase A; PKC, protein kinase C; RhoA, Ras homolog gene family, member A; RhoGEF, Rho guanine nucleotide exchange factor.
